ALX1: innate immunity interactions
Curated in InnateDB. Organism: Homo sapiens.

ALX1 interacts with IPO13 (physical association). pull down, T cell, embryonic kidney cell line, PMID 16189514; affinity chromatography technology, PMID 16189514